Pathway: fatty acid beta-oxidation
Organism: Klebsiella pneumoniae subsp. pneumoniae (strain ATCC 700721 / MGH 78578)

Class: Lipid metabolism

Member: 3-ketoacyl-CoA thiolase, gene fadA (KPN78578_42830), UniProt A6TGM3, EC 2.3.1.16
  an acyl-CoA + acetyl-CoA = a 3-oxoacyl-CoA + CoA [RHEA:21564]
  Location: Cytoplasm
  Function: Catalyzes the final step of fatty acid oxidation in which acetyl-CoA is released and the CoA ester of a fatty acid two carbons shorter is formed.
  Evidence for the pathway: by sequence model
Member: Fatty acid oxidation complex subunit alpha, gene fadB (KPN78578_42840), UniProt A6TGM4, EC 4.2.1.17, 5.1.2.3, 5.3.3.8, 1.1.1.35
  a (3S)-3-hydroxyacyl-CoA + NAD(+) = a 3-oxoacyl-CoA + NADH + H(+) [RHEA:22432]
  a (3S)-3-hydroxyacyl-CoA = a (2E)-enoyl-CoA + H2O [RHEA:16105]
  a 4-saturated-(3S)-3-hydroxyacyl-CoA = a (3E)-enoyl-CoA + H2O [RHEA:20724]
  (3S)-3-hydroxybutanoyl-CoA = (3R)-3-hydroxybutanoyl-CoA [RHEA:21760]
  a (3Z)-enoyl-CoA = a 4-saturated (2E)-enoyl-CoA [RHEA:45900]
  a (3E)-enoyl-CoA = a 4-saturated (2E)-enoyl-CoA [RHEA:45228]
  Function: Involved in the aerobic and anaerobic degradation of long-chain fatty acids via beta-oxidation cycle. Catalyzes the formation of 3-oxoacyl-CoA from enoyl-CoA via L-3-hydroxyacyl-CoA. It can also use D-3-hydroxyacyl-CoA and cis-3-enoyl-CoA as substrate.
  Evidence for the pathway: by sequence model
Member: 3-ketoacyl-CoA thiolase, gene fadI (KPN78578_26800), UniProt A6TC20, EC 2.3.1.16
  an acyl-CoA + acetyl-CoA = a 3-oxoacyl-CoA + CoA [RHEA:21564]
  Location: Cytoplasm
  Function: Catalyzes the final step of fatty acid oxidation in which acetyl-CoA is released and the CoA ester of a fatty acid two carbons shorter is formed.
  Evidence for the pathway: by sequence model
Member: Fatty acid oxidation complex subunit alpha, gene fadJ (KPN78578_26790), UniProt A6TC19, EC 4.2.1.17, 5.1.2.3, 1.1.1.35
  a (3S)-3-hydroxyacyl-CoA = a (2E)-enoyl-CoA + H2O [RHEA:16105]
  a 4-saturated-(3S)-3-hydroxyacyl-CoA = a (3E)-enoyl-CoA + H2O [RHEA:20724]
  a (3S)-3-hydroxyacyl-CoA + NAD(+) = a 3-oxoacyl-CoA + NADH + H(+) [RHEA:22432]
  (3S)-3-hydroxybutanoyl-CoA = (3R)-3-hydroxybutanoyl-CoA [RHEA:21760]
  Location: Cytoplasm
  Function: Catalyzes the formation of a hydroxyacyl-CoA by addition of water on enoyl-CoA. Also exhibits 3-hydroxyacyl-CoA epimerase and 3-hydroxyacyl-CoA dehydrogenase activities.
  Evidence for the pathway: by sequence model
